# DNA repair protein RAD51
KEGG ortholog K04482
Symbol: RAD51

Pathways:
- Homologous recombination (map03440)
- Fanconi anemia pathway (map03460)
- Pathways in cancer (map05200)
- Pancreatic cancer (map05212)

Diseases:
- Breast cancer (H00031)
- Fanconi anemia (H00238)
- Congenital mirror movements (H01287)

Functional classification:
- KEGG Orthology (KO) > Brite Hierarchies > Protein families: genetic information processing > Membrane trafficking
- KEGG Orthology (KO) > Brite Hierarchies > Protein families: genetic information processing > Ubiquitin system
- KEGG Orthology (KO) > Brite Hierarchies > Protein families: genetic information processing > DNA repair and recombination proteins
- Membrane trafficking > Protein recycling > Rab GTPases and associated proteins > Other Rab GTPase associated proteins
- Ubiquitin system > Ubiquitin ligases (E3) > Multi subunit type E3 > BRCC complex
- DNA repair and recombination proteins > Eukaryotic type > DSBR (double strand breaks repair) > HR (homologous recombination) > BRCA complex
- DNA repair and recombination proteins > Eukaryotic type > DSBR (double strand breaks repair) > HR (homologous recombination) > RecA family proteins
- DNA repair and recombination proteins > Eukaryotic type > DSBR (double strand breaks repair) > FA (Fanconi anemia) pathway > Other FA pathway factors

Genes in model organisms:
- Homo sapiens (human): RAD51
- Mus musculus (house mouse): Rad51
- Drosophila melanogaster (fruit fly): spn-A
- Caenorhabditis elegans (nematode): rad-51
- Saccharomyces cerevisiae (budding yeast): RAD51
- Arabidopsis thaliana (thale cress): RAD51
- Rattus norvegicus (rat): Rad51
- Danio rerio (zebrafish): rad51
- Schizosaccharomyces pombe (fission yeast): rad51
- Oryza sativa japonica (Japanese rice): 4350923, 4352257

Cross-references:
- COG: COG0468

References:
- Wu L. Wrestling off RAD51: a novel role for RecQ helicases. Bioessays 30:291-5 (2008) doi:10.1002/bies.20735
- Sigurdsson S et al. Homologous DNA pairing by human recombination factors Rad51 and Rad54. J Biol Chem 277:42790-4 (2002) doi:10.1074/jbc.M208004200
